Crosstalk between the interferon signaling pathway and PD-L1 signalosome
The intracellular signalosome of PD-L1 in cancer cells. David Escors, et al. Signal Transduct Target Ther. 2018;3:26. PMC6160488, Fig. 4

Potential Crosstalk between the interferon signaling pathway and PD-L1 signalosome. STRING analysis of the core mediators of IFN signal transduction. STRING analysis was performed by introducing all the proteins from the interactome (supplementary figure and supplementary Tables ) together with key regulators of IFN signal transduction (IFNAR1, STAT1, STAT2, STAT3, JAK1, JAK2) and mediators of apoptosis (CASP3, CASP7, CASP9) as inputs (https://string-db.org/) and selecting the Homo sapiens database to detect interactions with a medium confidence of 0.7. According to the functional interactome provided by STRING based on known published molecular interactions, mTOR/AKT plays a central regulatory role coordinating the inhibition of caspases via AKT and its interactions with STATs. Importantly, mTOR/AKT associates and integrates signals from DNA damage response kinases with regulators of Ras signaling, PI4K and c-myc. The relationships between proteins are indicated within the graph as action types and action effects

Possible Homo sapiens genes, matched automatically to the figure's text: IFNAR1, JAK1, JAK2, CASP7, CASP3, STAT1, CASP9, STAT2, STAT3, AKT1, NF1, ATM, VAC14, TTI1, ATR, PI4KA, PDS5B
